Phenylalanine metabolism
Source: KEGG, through Pathway Commons. Organism: Homo sapiens.
Linked maps: Phenylalanine, tyrosine and tryptophan biosynthesis; Styrene degradation; Tropane, piperidine and pyridine alkaloid biosynthesis
Genes (12): ALDH3A1, AOC2, AOC3, DDC, HPD, IL4I1, MAOA, MAOB, MIF, PAH, PRDX6, TAT
Small molecules (13): (2-hydroxyphenyl)acetic acid; (6R)-L-erythro-6,7-dihydrobiopterin; 2-phenylacetamide; 2-phenylethylamine; 5,6,7,8-Tetrahydro-biopterin; L-phenylalanine; L-tyrosine; ammonia; enol-Phenylpyruvate; hydrogen peroxide; keto-phenylpyruvic acid; phenylacetaldehyde; phenylacetic acid
The pairs below are inferred automatically from reactions and complexes. Any citations are for those, not for the pair itself.

Network:
ALDH3A1 catalyses a step that precedes the step catalysed by AOC2, AOC3, MAOA, MAOB.
AOC2 catalyses a step that precedes the step catalysed by ALDH3A1 [PMID 2071588, 3753983, 6422947, 8255365, 8920635, 9653080 and 8 more]; AOC3 [PMID 8920635, 9131641, 9653080, 11136547, 14715500, 15035803]; IL4I1, TAT; PRDX6 [PMID 4156831, 8255365, 8920635, 9164836, 9653080, 9665099 and 10 more].
AOC3 catalyses a step that precedes the step catalysed by ALDH3A1 [PMID 2071588, 3753983, 6422947, 8255365, 8920635, 9653080 and 10 more]; AOC2, IL4I1, MAOA, TAT; MAOB [PMID 8920635, 9653080, 10344773, 12072962, 15035803]; PRDX6 [PMID 2051998, 3111885, 4156831, 7040832, 8255365, 8920635 and 21 more].
DDC catalyses a step that precedes the step catalysed by AOC2, AOC3; MAOA [PMID 1540578, 2590185, 2764901, 4091266, 6408492, 8211186 and 3 more]; MAOB [PMID 4091266, 16402116].
IL4I1 catalyses a step that precedes the step catalysed by AOC2, AOC3, MAOA, MAOB, MIF, PRDX6, TAT; HPD [PMID 17613, 873932].
MAOA catalyses a step that precedes the step catalysed by ALDH3A1 [PMID 2071588, 3753983, 4156831, 6422947, 8255365, 8920635 and 9 more]; AOC3 [PMID 8920635, 9131641, 9653080, 11136547, 11812236, 14715500 and 1 more]; IL4I1, TAT; PRDX6 [PMID 807573, 2764901, 3457020, 4156831, 4398930, 6408492 and 22 more].
MAOB catalyses a step that precedes the step catalysed by ALDH3A1 [PMID 2071588, 3753983, 4156831, 6422947, 8255365, 8920635 and 9 more]; AOC3 [PMID 8920635, 9131641, 9653080, 11136547, 14715500, 15035803 and 1 more]; IL4I1, TAT; PRDX6 [PMID 807573, 3457020, 4016087, 4156831, 6788990, 8255365 and 19 more].
MIF catalyses a step that precedes the step catalysed by HPD, TAT.
PAH catalyses a step that precedes the step catalysed by DDC, IL4I1; TAT [PMID 3298976, 6128088, 7999802, 8889590, 9642259, 16602095 and 2 more].
PRDX6 catalyses a step that precedes the step catalysed by AOC2, AOC3, MAOA, MAOB [PMID 8920635, 9164836, 9653080, 15035803].
TAT catalyses a step that precedes the step catalysed by AOC2, AOC3, DDC, IL4I1, MAOA, MAOB, MIF, PAH, PRDX6; HPD [PMID 3037254, 5487549, 6128088, 7999802, 9728330, 10942115 and 7 more].
5,6,7,8-Tetrahydro-biopterin is consumed under control of PAH.
enol-Phenylpyruvate is consumed under control of MIF.
Each of ammonia, hydrogen peroxide is consumed under control of AOC2, AOC3, MAOA, MAOB.
phenylacetaldehyde is consumed under control of ALDH3A1, AOC2, AOC3, MAOA, MAOB.
L-phenylalanine is consumed under control of DDC, IL4I1, PRDX6, TAT; PAH [PMID 9450897, 10727395].
2-phenylethylamine is consumed under control of AOC2, AOC3, MAOA; MAOB [PMID 6788990].
phenylacetic acid is consumed under control of ALDH3A1.
keto-phenylpyruvic acid is consumed under control of HPD, MIF.
5,6,7,8-Tetrahydro-biopterin is used to produce (6R)-L-erythro-6,7-dihydrobiopterin, L-tyrosine.
enol-Phenylpyruvate is used to produce keto-phenylpyruvic acid.
Each of ammonia, hydrogen peroxide is used to produce 2-phenylethylamine.
phenylacetaldehyde is used to produce 2-phenylethylamine, phenylacetic acid.
L-phenylalanine is used to produce (6R)-L-erythro-6,7-dihydrobiopterin, 2-phenylacetamide, 2-phenylethylamine, ammonia, hydrogen peroxide, keto-phenylpyruvic acid; L-tyrosine [PMID 3298976, 4074362, 9450897, 10727395].
2-phenylethylamine is used to produce ammonia, hydrogen peroxide, phenylacetaldehyde [PMID 6788990].
phenylacetic acid is used to produce phenylacetaldehyde.
keto-phenylpyruvic acid is used to produce (2-hydroxyphenyl)acetic acid, enol-Phenylpyruvate.
ALDH3A1 controls production of phenylacetaldehyde, phenylacetic acid.
AOC2 controls production of ammonia [PMID 17400359, 19588076]; hydrogen peroxide [PMID 4156831, 8255365, 8920635, 9653080, 9924972, 10389141 and 7 more]; phenylacetaldehyde [PMID 8920635, 9653080, 10389141, 15035803, 19588076]; 2-phenylethylamine.
AOC3 controls production of ammonia [PMID 9653080, 16081681, 17400359, 19588076]; hydrogen peroxide [PMID 2051998, 3111885, 4156831, 7040832, 8255365, 8920635 and 19 more]; phenylacetaldehyde [PMID 8920635, 9653080, 10389141, 15035803, 19588076]; 2-phenylethylamine.
DDC controls production of 2-phenylethylamine.
HPD controls production of (2-hydroxyphenyl)acetic acid.
IL4I1 controls production of ammonia, hydrogen peroxide [PMID 17356132]; keto-phenylpyruvic acid.
MAOA controls production of ammonia [PMID 4398930, 6408492, 8211186, 8515683]; hydrogen peroxide [PMID 2764901, 3996536, 4156831, 4398930, 6408492, 8211186 and 12 more]; phenylacetaldehyde [PMID 8920635, 9653080, 10389141, 11134050, 15035803]; 2-phenylethylamine.
MAOB controls production of ammonia [PMID 4016087, 6788990]; hydrogen peroxide [PMID 3996536, 4016087, 4156831, 6788990, 8255365, 8920635 and 9 more]; phenylacetaldehyde [PMID 6788990, 8920635, 9653080, 10389141, 11134050, 15035803]; 2-phenylethylamine.
MIF controls production of enol-Phenylpyruvate, keto-phenylpyruvic acid.
PAH controls production of L-tyrosine [PMID 9450897, 10727395]; (6R)-L-erythro-6,7-dihydrobiopterin.
PRDX6 controls production of 2-phenylacetamide.
TAT controls production of ammonia, hydrogen peroxide, keto-phenylpyruvic acid.
5,6,7,8-Tetrahydro-biopterin reacts with L-phenylalanine.
ammonia reacts with hydrogen peroxide, phenylacetaldehyde.
hydrogen peroxide reacts with phenylacetaldehyde.